MNXR146474: Type 2 lactosamine alpha-2,3-sialyltransferase

Reaction: CMP (MNXM1103302) + Alpha-N-acetylneuraminosyl-(2->3)-beta-D-galactosyl-(1->4)-N-acetyl-beta-D-glucosaminyl-(1->3)-beta-D-galactosyl-(1->4)-beta-D-glucosylceramide(1-) (MNXM734672) = CMP-N-acetyl-beta-neuraminate (MNXM1103953) + Lactoneotetraosylceramide (MNXM729632)
Not balanced or not checked.
Compounds:
- CMP (MNXM1103302; chebi:60377), C9H12N3O8P, charge -2, SMILES NC1=NC(=O)N([C@@H]2O[C@H](COP(=O)([O-])[O-])[C@@H](O)[C@H]2O)C=C1
- Alpha-N-acetylneuraminosyl-(2->3)-beta-D-galactosyl-(1->4)-N-acetyl-beta-D-glucosaminyl-(1->3)-beta-D-galactosyl-(1->4)-beta-D-glucosylceramide(1-) (MNXM734672; biggM:acngal14acglcgalgluside_cho)
- CMP-N-acetyl-beta-neuraminate (MNXM1103953; chebi:57812), C20H29N4O16P, charge -2, SMILES CC(=O)N[C@H]1[C@H]([C@H](O)[C@H](O)CO)O[C@](OP(=O)([O-])OC[C@H]2O[C@@H](N3C=CC(N)=NC3=O)[C@H](O)[C@@H]2O)(C(=O)[O-])C[C@@H]1O
- Lactoneotetraosylceramide (MNXM729632; biggM:gal14acglcgalgluside_cho)
EC numbers: 2.4.99.6 (Transferred entry: 2.4.3.6)

The same reaction in each source database:
- BiGG ST3GAL61g_cho (Type 2 lactosamine alpha-2,3-sialyltransferase): H+ + CMP C9H12N3O8P + Alpha-N-acetylneuraminosyl-(2->3)-beta-D-galactosyl-(1->4)-N-acetyl-beta-D-glucosaminyl-(1->3)-beta-D-galactosyl-(1->4)-beta-D-glucosylceramide(1-) = CMP-N-acetylneuraminate + Lactoneotetraosylceramide
